A lipid-related gene of Macaca mulatta (LIPID MAPS Proteome Database).

This is COQ3, hexaprenyldihydroxybenzoate methyltransferase, mitochondrial-like (Macaca mulatta).